Reactions and enzymes of one metabolic pathway
- 6-phosphofructokinase (EC 2.7.1.11) [Homo sapiens PFKL, PFKM, PFKP; Mus musculus Pfkl, Pfkm, Pfkp; Saccharomyces cerevisiae S288C PFK1, PFK2; Escherichia coli K-12 pfkA, pfkB; Arabidopsis thaliana PFK1, PFK2, PFK3, PFK4, PFK5, PFK6, PFK7; Bacillus subtilis subsp. subtilis str. 168 pfkA]; deoxynucleoside kinase (EC 2.7.1.145); adenosine kinase (EC 2.7.1.20) [Homo sapiens ADK; Mus musculus Adk; Saccharomyces cerevisiae S288C ADO1; Arabidopsis thaliana ADK1, ADK2]; deoxycytidine kinase (EC 2.7.1.74) [Homo sapiens DCK, TK2; Mus musculus Dck, Tk2; Bacillus subtilis subsp. subtilis str. 168 dck]; 2'-deoxyadenosine kinase (EC 2.7.1.76) [Homo sapiens DCK, DGUOK; Mus musculus Dck, Dguok; Bacillus subtilis subsp. subtilis str. 168 dck]; broad specificity nucleoside kinase (EC 2.7.1.B20): ATP + adenosine = ADP + AMP
   note: natural substrates
   ids: KEGG R00185; MetaCyc ADENOSINE-KINASE-RXN; SABIO-RK 252; BRENDA BR47760
Gene names in square brackets are Swiss-Prot proteins with that EC number.

Pathway: adenine and adenosine salvage VI (MetaCyc pathway; reactions matched in BKMS-react)